PCDH19
Organism: Homo sapiens
Identifier: Q8TAB3
Protein name: Protocadherin-19

Regulation collected from pathway and interaction resources:
AR (Androgen receptor) regulates transcription of PCDH19 [HTRIdb; PMID 20610535]
E2F4 (Transcription factor E2F4) regulates transcription of PCDH19 [HTRIdb; PMID 17531812]
NR2F1 (COUP transcription factor 1) induces transcription of PCDH19 [SIGNOR; PMID 34215582]

Intercellular roles and location: adhesion, cell adhesion, cell surface, extracellular, intracellular, plasma membrane, plasma membrane transmembrane, transmembrane, transmembrane predicted